Autophagy-related signaling pathways are involved in cancer (Review)
Autophagy-related signaling pathways are involved in cancer (Review). Caixia Chen, et al. Exp Ther Med. 2021 Jul;22(1):710. PMC8120650, F3

The mTOR/PI3K/Akt signaling pathway in autophagy and cancer. mTOR generally forms two complexes: mTORC1 consists of central proteins (mTOR, mLST8 and Raptor) and associated proteins (PRAS40, DEPTOR, RadA-D and Rheb-GP), and mTORC2 consists of central proteins (mTOR, mLST8 and Rictor) and related proteins (Sin1 and Protor and DEPTOR). mTOR regulates autophagy through two mechanisms. mTORC1 acts on and S6K1 through signal transduction pathways and initiates the transcription and translation of related genes, thereby regulating autophagy. mTOR kinase may also directly affect Atg to regulate autophagy. 4E-BP1, eIF-4E-binding protein 1.

Text mining of the figure suggests these Homo sapiens genes: SGK1, PLP2, PDK1, PTEN, RICTOR, MTOR, MLST8, DEPTOR, MYC, FOXO3, RHEB, SBK1, BNIP3, TSC1, TSC2
